Fenbendazole
Sus scrofa, Comparative Toxicogenomics Database, MeSH D005273

Fenbendazole affects the expression of mRNA:
- ABCB1, CYP1A2, CYP2E1, CYP3A22, CYP3A29, SULT1A1 (PMID 26366864)
